A KEGG ortholog group

Functional classification
- KEGG Orthology (KO) > Not Included in Pathway or Brite > Unclassified: genetic information processing > Viral proteins

This ortholog is Staphylococcus phage homing endonuclease with GIY-YIG motif.
KEGG ortholog K27462
